Members of one enzyme class:

- Transferred entry: 3.2.1.147 (thioglucosidase)

These make up enzyme class EC 3.2.3.-: Hydrolases > Glycosylases > Hydrolyzing S-glycosyl compounds.
